# PIN1 (peptidylprolyl cis/trans isomerase, NIMA-interacting 1)

Organism: Homo sapiens
Source: CollecTRI
Content: signed transcription factor to target gene interactions collected from curated and text-mined resources

Activated targets (5):
- SMAD2 (SMAD family member 2): GOA (sign from the factor's usual mode); PMID 24964035
- PPARD (peroxisome proliferator activated receptor delta): GOA; PMID 11533658
- FN1 (fibronectin 1): GOA; PMID 11533658
- MYC (MYC proto-oncogene, bHLH transcription factor): GOA; PMID 11533658
- CCND1 (cyclin D1): GOA; PMID 11533658

Repressed targets (1):
- IFNB1 (interferon beta 1): SIGNOR; PMID 16699525
